MNXR123599: trans-delta2-cis,cis-delta15,27-C46:3-[acyl-carrier protein] reductase

Reaction: NADH (MNXM10) + O-[S-(2E,15Z,27Z-hexatetracontatrienoylpantetheine)-4'-phosphoryl]-L-serine residue (MNXM13109) + H(+) (MNXM1) = O-[S-(15Z,27Z-hexatetracontadienoylpantetheine)-4'-phosphoryl]-L-serine residue (MNXM11026) + NAD(+) (MNXM8)
Mass and charge balanced.
EC numbers: 1.3.1.10 (enoyl-[acyl-carrier-protein] reductase (NADPH, Si-specific)); 1.3.1.118 (meromycolic acid enoyl-[acyl-carrier-protein] reductase)

The same reaction in each source database:
- MetaCyc RXN1G-607 (trans-delta2-cis,cis-delta15,27-C46:3-[acyl-carrier protein] reductase): a cis,cis-delta15,27-C46:2-[acp] + NAD+ <= a trans-delta2-cis,cis-delta15,27-C46:3-[acp] + NADH + H+
- ModelSEED rxn26684 (trans-delta2-cis,cis-delta15,27-C46:3-[acyl-carrier protein] reductase (NADPH, B-specific); RXN1G-607.c; trans-delta2-cis,cis-delta15,27-C46:3-[acyl-carrier protein] reductase): NADH + H+ + a trans-delta2-cis,cis-delta15,27-C46:3-[acp] = NAD + a cis,cis-delta15,27-C46:2-[acp]
- ModelSEED rxn38636 (trans-delta2-cis,cis-delta15,27-C46:3-[acyl-carrier protein] reductase (NADPH, B-specific); RXN1G-607.d; trans-delta2-cis,cis-delta15,27-C46:3-[acyl-carrier protein] reductase): NADH + H+ + a trans-delta2-cis,cis-delta15,27-C46:3-[acp] = NAD + a cis,cis-delta15,27-C46:2-[acp]
